Relations of Homo sapiens STPG4 in Comparative Toxicogenomics Database, through Pathway Commons

STPG4 is affected by (+)-catechin [PMID 24763279]; aflatoxin B1 [PMID 30157460]; aristolochic acid A [PMID 33212167]; benzo[e]pyrene [PMID 30157460]; butanal [PMID 30002397]; heptanal [PMID 30002397]; hexanal [PMID 30002397]; methapyrilene [PMID 30157460]; nonanal [PMID 30002397]; octanal [PMID 30002397]; pentanal [PMID 30002397]; propanal [PMID 30002397]; trichostatin A [PMID 28542535].